Pathway: L-arginine biosynthesis
Organism: Chlamydia felis (strain Fe/C-56) (Chlamydophila felis)

Class: Amino-acid biosynthesis

Regulator: Arginine repressor, gene argR (CF0465), UniProt Q254Q1
  Location: Cytoplasm
  Function: Regulates arginine biosynthesis genes.
